The predicted flavonoid pathway and the expression patterns of flavonoid-related genes in leaves of E
Elucidating the biosynthetic and regulatory mechanisms of flavonoid-derived bioactive components in Epimedium sagittatum. Wenjun Huang, et al. Front Plant Sci. 2015;6:689. PMC4558469, Figure 1

The predicted flavonoid pathway and the expression patterns of flavonoid-related genes in leaves of E. sagittatum. Enzyme abbreviations: 4CL, 4-coumarate: CoA ligase; ACT, acyl transferase; ANR, anthocyanidin reductase; ANS, anthocyanidin synthase; C3H, p-coumarate 3-hydroxylase; C4H, cinnamate-4-hydroxylase; CA3OMT, caffeic acid 3-O-methyltransferase; CHI, chalcone isomerase; CHS, chalcone synthase; DFR, dihydroflavonol 4-reductase; F3′H, flavonoid 3′-hydroxylase; F3′5′H, flavonoid 3′,5′-hydroxylase; F3H, flavanone 3-hydroxylase; FLS, flavonol synthase; FNS II, flavone synthase II; 3GT, 3-glucosyl transferase; LAR, leucoanthocyanidin reductase; RT, rhamnosyl transferase. The blue and red arrows indicate the catalysis steps by enzymes negatively and positively contributing to bioactive component (BC) accumulation in E. sagittatum, respectively. The black arrow represents that the first step of the phenylpropanoid pathway catalyzed by the PAL enzyme (phenylalanine ammonia-lyase) is not included for analysis in this study. In both the HN3 and JX3 lines, the genes in blue and red are negatively and positively responsible for BC accumulation, respectively. In either the HN3 or JX3 lines, the genes in light blue and purple are negatively or positively involved in BC biosynthesis, respectively. The genes in black indicate no correlation with BC accumulation. For gene expression, the expression levels of flavonoid-related genes are normalized from 0 to 2 as shown in the lower-right-corner bar and displayed by the BAR HeatMapper Plus Tool (http://bar.utoronto.ca/ntools/cgi-bin/ntools_heatmapper_plus.cgi). For the heat map, the upper-row and bottom-row indicate the expression pattern of genes in the HN3 and JX3 lines, respectively. The six dots in each row correspond to an expression profile of gene obtained at six different developmental stages of leaves.
